CALM1 (calmodulin 1 (phosphorylase kinase, delta))
Signalling relations curated in SPIKE. Organism: Homo sapiens.

- Member of: CALM/PK (family)
- Downstream: CALM1 activates (+) DAPK1 by physical interaction [Cohen 2001, PMID 11313698]
- Downstream: CALM1 inhibits (-) DAPK1 by physical interaction [Cohen 2001, PMID 11313698]
- Interacts with: YWHAE (IP) [PMID 16189514]; HLA-C (Y2H) [PMID 17145710]; HLA-B (Y2H) [PMID 17145710]; VHL (Y2H) [PMID 17145710]; CALD1 (IP) [PMID 16189514]; CAMK2A (Y2H) [PMID 17145710]; GAP43 (IP) [PMID 16189514]; EDF1 (IP) [PMID 16189514]; ADD1 (IP) [PMID 16189514]; TNIK (Y2H) [PMID 17145710]; FAS (Y2H) [PMID 17145710]; RALB (IP) [PMID 16189514]; PPEF2 (IP) [PMID 12051765]; PPEF1 (IP) [PMID 16189514]; HSP90AA1 (IP) [PMID 16189514]; RAB3B (IP) [PMID 16189514]; CACNA1C (Y2H) [PMID 17145710]; MRPL20 (Y2H) [PMID 17145710]; ESR2 (IP) [PMID 16189514]; EGFR (Y2H) [PMID 17145710]; SOX9 [PMID 12810722]; CNN1 (IP) [PMID 16189514]; TCF4 (IP) [PMID 16189514]; HNF1A (Y2H) [PMID 17145710]; KCNQ2 (IP) [PMID 16189514]
- Interacts with: CSH1 (Y2H) [PMID 17145710]; IQCN (Y2H) [PMID 17145710]; NEUROD1 (IP) [PMID 16189514]; DIRAS2 (Y2H) [PMID 17145710]; MYO6 (Y2H) [PMID 15037754, 17145710]; MYO1C [PMID 17050716]; IKBKE (Y2H) [PMID 17145710]; EIF1B (Y2H) [PMID 17145710]; RIOK3 (Y2H) [PMID 17145710]